MNXR202871: reaction in the MetaNetX namespace

Reaction: 2 reduced [NADPH--hemoprotein reductase] + silphinene-15-oate + 2 O2 = 2 oxidized [NADPH--hemoprotein reductase] + gamma-lactone-2-keto[5.5.5.5]fenestrane + 3 H2O
Not balanced or not checked.
Compounds:
- reduced [NADPH--hemoprotein reductase] (MNXM1090405; rheaG:11964)
- silphinene-15-oate (MNXM1410562; chebi:229528), C15H21O2, charge -1, SMILES CC1(C)C[C@]2(C)CC=C[C@@]23[C@H](C(=O)[O-])CC[C@@H]13
- O2 (MNXM735438; chebi:15379), O2, charge 0, SMILES O=O
- oxidized [NADPH--hemoprotein reductase] (MNXM1090406; rheaG:11965)
- gamma-lactone-2-keto[5.5.5.5]fenestrane (MNXM1410560; chebi:229524), C15H20O3, charge 0, SMILES CC1(C)C[C@]2(C)CC(=O)C3OC(=O)[C@@H]4CC[C@@H]1[C@]342
- H2O (WATER; mnx:WATER), H2O, charge 0, SMILES [H]O[H]

The same reaction in each source database:
- Rhea 78659: silphinene-15-oate + 2 reduced [NADPH--hemoprotein reductase] + 2 O2 = gamma-lactone-2-keto[5.5.5.5]fenestrane + 2 oxidized [NADPH--hemoprotein reductase] + 3 H2O + H(+)
